Ligand: Etonogestrel
Organism: Homo sapiens

Receptors in cell-cell communication lists:
- ESR1 (Estrogen receptor): listed by MetaLinksDB; metabolite binding; score 800; metabolite activation
- PGR (Progesterone receptor): listed by MetaLinksDB; metabolite binding; score 915; metabolite activation